F2R: innate immunity interactions
Curated in InnateDB. Organism: Homo sapiens.

- GPRASP1 physically associates with F2R (physical association). pull down, PMID 15452121